PI 3-kinase/AKT-dependent pathways involved in IL-1 induction of  IL-6
Interleukin (IL) 1β Induction of IL-6 Is Mediated by a Novel  Phosphatidylinositol 3-Kinase-dependent AKT/IκB Kinase α Pathway  Targeting Activator  Protein-1. Catherine M. Cahill, et al. J Biol Chem. 2008 Sep 19;283(38):25900-25912. PMC2533786, F9

PI 3-kinase/AKT-dependent pathways involved in IL-1 induction of IL-6. The current model for the binding of IL-1 to its receptor, IL-1R1, and co-receptor, IL-1 receptor accessory protein IL1-RAcP (). Formation of the signaling module containing MyD88, phosphorylated interleukin-1 receptor-associated kinase (IRAK), and TRAF6 (TNF receptor associated factor), is essential for PI 3-kinase recruitment and AKT activation (, , , ). The kinase TAK1 (TGFβ-activated kinase) activates the NIK-IκB-NFκB pathway and the MAP kinase cascade (MKK4/7 to JNK/AP-1 activation as well as the MKK3/6 to p38 activation (not shown) (, , –). Possible negative regulation in the Caco-2 cell line between AKT and JNK pathways is shown as a broken line (, ). We have identified 2 separate PI-3 kinase-dependent pathways from the IL1-R1 complex to the activation of IL-6 gene transcription. 1, a novel pathway leading to AP-1-dependent induction of IL-6 via IKKαT23. 2, an NFκB-dependent pathway, which indirectly induces IL-6, likely by inducing factors such as AP-1 family members, which are necessary for IL-6 gene transcription in response to IL-1.

Automatic matches of the figure's words to Homo sapiens gene names (unchecked): PI3, TOLLIP, MYD88, IRAK4, TRAF6, TAB2
